Zfx (MGI:MGI:99211)
GO-CAM causal activity model. Organism: Mus musculus.

Annotated activities:
- Zfx acts causally upstream of or within embryo development [mutant phenotype: PMID 9187153]
- Zfx acts causally upstream of or within parental behavior [mutant phenotype: PMID 9187153]
- Zfx acts causally upstream of or within post-embryonic development [mutant phenotype: PMID 9187153]
- Zfx acts causally upstream of or within germ cell development (results in development of germ cell) [mutant phenotype: PMID 9187153]
- Zfx acts causally upstream of or within spermatogenesis [mutant phenotype: PMID 9187153]
- Zfx acts causally upstream of or within fertilization [mutant phenotype: PMID 9187153]
- Zfx acts causally upstream of or within multicellular organism growth [mutant phenotype: PMID 9187153]
- Zfx acts causally upstream of or within ovarian follicle development [mutant phenotype: PMID 9187153]
- Zfx acts causally upstream of or within oocyte development (results in development of oocyte) [mutant phenotype: PMID 9187153]
- Zfx acts causally upstream of or within homeostasis of number of cells (acts on population of oocyte) [mutant phenotype: PMID 9187153]